# Fpr1
Organism: Mus musculus
Protein name: N-formyl peptide receptor 1

Ligands in cell-cell communication lists:
- Anxa1 (Annexin A1): listed by Baccin 2020, Cain 2020, CellChatDB v2, CellTalkDB, ConnectomeDB2025, Ding 2016, LIANA mouse consensus, NicheNet v1, OmniPath ligrecextra, Skelly 2018; ANNEXIN signalling; secreted signaling; inferred from the human pair; stimulation; membrane ligand; curators' verdict: irrelevant; PMID 23230437, 29659553, 10882119, 16189514, 12560218, 15187149
- Saa1 (Serum amyloid A-1 protein): listed by Baccin 2020, Cain 2020, LIANA mouse consensus, NicheNet v1, OmniPath ligrecextra; predicted; secreted ligand; curators' verdict: not expressed; PMID 10753626
- Gnai2 (Guanine nucleotide-binding protein G(i) subunit alpha-2): listed by Cain 2020, LIANA mouse consensus, OmniPath ligrecextra, Skelly 2018; PMID 8663057, 16189514
- Ctsg (Cathepsin G): listed by CellChatDB v2, ConnectomeDB2025, OmniPath ligrecextra; CTSG signalling; secreted signaling; inferred from the human pair; PMID 26516201, 15210802
- Tafa4 (Chemokine-like protein TAFA-4): listed by CellChatDB v2, ConnectomeDB2025, OmniPath ligrecextra; TAFA signalling; secreted signaling; inferred from the human pair; PMID 35712659, 25109685
- Saa2 (Serum amyloid A-2 protein): listed by LIANA mouse consensus, OmniPath ligrecextra; PMID 10753626
- ANXA: listed by Yuzwa 2016
- Agt (Angiotensinogen): listed by NicheNet v1; predicted
- Apln (Apelin): listed by NicheNet v1; predicted
- App (Amyloid-beta precursor protein): listed by NicheNet v1; predicted
- C3 (Complement C3): listed by NicheNet v1; predicted
- Ccl19 (C-C motif chemokine 19): listed by NicheNet v1; predicted
- Ccl20 (C-C motif chemokine 20): listed by NicheNet v1; predicted
- Ccl21a (C-C motif chemokine 21a): listed by NicheNet v1; predicted
- Ccl25 (C-C motif chemokine 25): listed by NicheNet v1; predicted
- Ccl28 (C-C motif chemokine 28): listed by NicheNet v1; predicted
- Ccl5 (C-C motif chemokine 5): listed by NicheNet v1; predicted
- Cort (Cortistatin): listed by NicheNet v1; predicted
- Cxcl1 (Growth-regulated alpha protein): listed by NicheNet v1; predicted
- Cxcl10 (C-X-C motif chemokine 10): listed by NicheNet v1; predicted
- Cxcl11 (C-X-C motif chemokine 11): listed by NicheNet v1; predicted
- Cxcl12 (Stromal cell-derived factor 1): listed by NicheNet v1; predicted
- Cxcl13 (C-X-C motif chemokine 13): listed by NicheNet v1; predicted
- Cxcl16 (C-X-C motif chemokine 16): listed by NicheNet v1; predicted
- Cxcl2 (C-X-C motif chemokine 2): listed by NicheNet v1; predicted
- Cxcl5 (C-X-C motif chemokine 5): listed by NicheNet v1; predicted
- Cxcl9 (C-X-C motif chemokine 9): listed by NicheNet v1; predicted
- Fam3d (Protein FAM3D): listed by ConnectomeDB2025; PMID 29853563
- Gal (Galanin peptides): listed by NicheNet v1; predicted
- Gm13306: listed by NicheNet v1; predicted
- Hc: listed by NicheNet v1; predicted
- Hebp1 (Heme-binding protein 1): listed by NicheNet v1; predicted
- Insl5 (Insulin-like peptide INSL5): listed by NicheNet v1; predicted
- Kng1 (Kininogen-1): listed by NicheNet v1; predicted
- Nms (Neuromedin-S): listed by NicheNet v1; predicted
- Nmu (Neuromedin-U): listed by NicheNet v1; predicted
- Npb (Neuropeptide B): listed by NicheNet v1; predicted
- Npw: listed by NicheNet v1; predicted
- Npy (Pro-neuropeptide Y): listed by NicheNet v1; predicted
- Oit1: listed by LIANA mouse consensus
- Pdyn (Proenkephalin-B): listed by NicheNet v1; predicted
- Penk (Proenkephalin-A): listed by NicheNet v1; predicted
- Pf4 (Platelet factor 4): listed by NicheNet v1; predicted
- Pmch (Pro-MCH): listed by NicheNet v1; predicted
- Pnoc (Prepronociceptin): listed by NicheNet v1; predicted
- Pomc (Pro-opiomelanocortin): listed by NicheNet v1; predicted
- Ppbp: listed by NicheNet v1; predicted
- Ppy (Pancreatic polypeptide prohormone): listed by NicheNet v1; predicted
- Pyy (Peptide YY): listed by NicheNet v1; predicted
- Rln3 (Relaxin-3): listed by NicheNet v1; predicted
- Saa3 (Serum amyloid A-3 protein): listed by OmniPath ligrecextra; PMID 10753626
- Sst (Somatostatin): listed by NicheNet v1; predicted